# L-glutamate 3(R)-hydroxylase
KEGG ortholog K24701
Symbol: IBOH
EC: 1.14.11.76

Functional classification:
- KEGG Orthology (KO) > Not Included in Pathway or Brite > Unclassified: metabolism > Enzymes with EC numbers
- Enzymes > 1. Oxidoreductases > 1.14  Acting on paired donors, with incorporation or reduction of molecular oxygen > 1.14.11  With 2-oxoglutarate as one donor, and incorporation of one atom of oxygen into each donor > 1.14.11.76  L-glutamate 3(R)-hydroxylase

Cross-references:
- COG: COG3491

References:
- Obermaier S and Muller M. Ibotenic Acid Biosynthesis in the Fly Agaric Is Initiated by Glutamate Hydroxylation. Angew Chem Int Ed Engl 59:12432-12435 (2020) doi:10.1002/anie.202001870
